A Myc-Slug (Snail2)/Twist regulatory circuit directs vascular development
A Myc-Slug (Snail2)/Twist regulatory circuit directs vascular development. Claudia O. Rodrigues, et al. Development. ;135(11):1903-1911. PMC2741485, F8

Xc-Myc is required for the normal expression of the XSlug and XTwist transcription factors, either of which are sufficient to rescue the defects in vascular and lymphatic development provoked by knockdown of Xc-Myc. Knockdown of XSlug also disrupts normal patterns of Xc-Myc expression, indicating a positive feedback loop. Knockdown of both XSlug and XTwist in lateral plate mesoderm, but not neural crest, results in the vascular defects observed after knockdown of Xc-Myc indicating both genes operate in the same pathway and downstream of c-myc. Either ectopic Slug or Twist rescue defects in endogenous XSlug or XTwist expression induced by Xc-Myc knockdown, indicating that they also regulate each other’s expression.

Text mining of the figure suggests these Homo sapiens genes: TWIST1, SNAI2, MYC
